RAC1 (Homo sapiens): relations recorded in Comparative Toxicogenomics Database
This database curates links between chemicals and genes. Its gene-to-gene pairs are inferred by rule, often only because both genes are linked to the same chemical, so the cited papers may not show a direct effect.

RAC1 catalyses a step that precedes the step catalysed by IL1B [PMID 10973919, 12719791, 16150460, 17950325].
RAC1 changes the state of AKT1 [PMID 1374684, 1381348, 2466336, 2833705, 7543144, 7624799 and 134 more]; ATP5PF [PMID 10973919, 12719791, 15949477, 16150460, 17950325]; BCL2 [PMID 10973919, 12719791, 16150460, 17136320, 17950325]; BID [PMID 10973919, 12719791, 16150460, 17950325, 19464277, 23660334]; CASP3 [PMID 10973919, 12719791, 16150460, 17950325, 19464277, 23660334 and 1 more]; IL1B [PMID 31018152]; IL2 [PMID 10973919, 12719791, 16150460, 17950325, 22429591]; MMP2 [PMID 10973919, 11929863, 12719791, 16150460, 17561096, 17950325]; PARP1 [PMID 10973919, 12719791, 16150460, 17950325, 24100277]; PRNP [PMID 10973919, 12719791, 16150460, 17950325, 19697239]; PTK2 [PMID 10973919, 12719791, 16124896, 16150460, 17888894, 17950325 and 5 more]; TNF [PMID 19684199]; TP53 [PMID 10973919, 12719791, 16150460, 17136320, 17950325, 22886373].
RAC1 controls consumption of ethanol [PMID 10973919, 12719791, 16150460, 17950325].
RAC1 controls expression of ABCB1; CCL2 [PMID 14576080]; ICAM1 [PMID 22166487]; IL1B [PMID 31018152]; SERPINE1 [PMID 12719791]; SOD2 [PMID 21705328]; TNFRSF10B [PMID 21362627].
RAC1 controls production of reactive oxygen species [PMID 10973919, 12719791, 16150460, 17950325].
RAC1 has its expression controlled by ARHGDIB [PMID 36793247]; IGF1R [PMID 23094148]; TNF.
RAC1 has its state changed by OGA.
RAC1 is affected by (+)-catechin [PMID 15465739]; (-)-epigallocatechin 3-gallate [PMID 22079256]; 17beta-estradiol [PMID 19687787, 23094148]; 2,2',4,4',5,5'-hexachlorobiphenyl [PMID 19632255]; 2,4,6-tribromophenol [PMID 31675489]; 2-acetamidofluorene [PMID 11960367]; 2-trans,6-trans,10-trans-geranylgeranyl diphosphate [PMID 17279352, 18625914]; 3,3',5,5'-tetrabromobisphenol A [PMID 31675489]; Aflatoxin B2 alpha [PMID 30157460]; Arsenic [PMID 32525701]; Arsenic Trioxide [PMID 12239215, 18424721, 18922899, 25419056, 26238599, 30012499]; Bisphenol B [PMID 34186270]; Copper [PMID 24690739, 30911355]; Cuprizon [PMID 34122009]; Flavonoids analog [PMID 15465739]; Glucose [PMID 17279352, 17916771]; L-ascorbic acid [PMID 12239215]; Mercury [PMID 16823088]; NSC 23766 [PMID 19349368, 22166487]; Resveratrol [PMID 17194732]; Risedronic acid [PMID 16734383]; Rosiglitazone [PMID 17916771]; Tubeimoside II [PMID 33412154]; acetylsalicylic acid [PMID 14976132]; all-trans-retinoic acid [PMID 20530235, 23724009].
RAC1 is affected by aristolochic acid A [PMID 30381256]; arsenite(3-) [PMID 22011395]; atorvastatin [PMID 17279352, 34696514]; azathioprine [PMID 12697733]; azithromycin [PMID 21417583]; belinostat [PMID 19606018]; benzo[a]pyrene [PMID 27901495]; bisphenol A [PMID 24231043, 31675489, 32714078, 34186270]; bisphenol F [PMID 34186270]; cadmium dichloride [PMID 21195169, 28527916, 33129824]; cannabidiol [PMID 31250491, 32992648]; cannabinoid [PMID 31250491]; chelator [PMID 30911355]; chloropicrin [PMID 26352163]; cholesterol [PMID 21334995]; chromium molecular entity [PMID 19406221]; cisplatin [PMID 30871063]; clozapine [PMID 34122009]; cobalt dichloride [PMID 19376846]; copper(II) sulfate [PMID 19549813]; decabromodiphenyl ether [PMID 31675489]; deguelin [PMID 26884827]; diallyl disulfide [PMID 36793247]; dioxygen [PMID 32992648]; disodium selenite [PMID 12896980].
RAC1 is affected by disulfiram [PMID 24690739]; diuron [PMID 35967413]; doxorubicin [PMID 29803840]; enzyme inhibitor [PMID 23301498]; ethanol [PMID 18182400]; farnesyl pyrophosphate [PMID 18625914]; flubendazole [PMID 30075109]; gallic acid [PMID 23153558]; geranylgeraniol [PMID 12933658]; guanosine 5'-[gamma-thio]triphosphate; ivermectin [PMID 32959892, 34696514]; lipopolysaccharide [PMID 17448908, 18625914, 21417583, 21511011]; lovastatin [PMID 12933658, 18766339, 19360310, 21356574]; mebendazole [PMID 30075109]; melittin [PMID 18506888]; methohexital [PMID 15263067]; methotrexate [PMID 19100307]; mevalonic acid [PMID 12933658]; ozone [PMID 32992648]; paclitaxel [PMID 15000894]; pentobarbital [PMID 15263067]; phorbol 13-acetate 12-myristate [PMID 18922899, 28527916]; picoxystrobin [PMID 33512557]; plitidepsin [PMID 18089842]; poly(I:C) [PMID 34696514].
RAC1 is affected by polyphenol [PMID 15465739]; potassium chromate [PMID 22079256]; pyrrolidine dithiocarbamate [PMID 12719791]; ruxolitinib [PMID 30012499]; secobarbital [PMID 15263067]; simvastatin [PMID 17169357, 17303772, 17513949, 18625914, 19360310, 20045437 and 1 more]; sodium arsenite [PMID 18182400, 19349368, 22634503]; sunitinib [PMID 31533062]; thiamylal [PMID 15263067]; trichostatin A [PMID 19606018]; uranium atom [PMID 15672453]; ursodeoxycholic acid [PMID 18422935]; zinc oxide [PMID 22166487]; zoledronic acid [PMID 28871336].
RAC1 is in a complex with CDC42; STAT3.